Pathway: chorismate biosynthesis
Organism: Halobacterium salinarum (strain ATCC 29341 / DSM 671 / R1)

Class: Metabolic intermediate biosynthesis

Member: 3-phosphoshikimate 1-carboxyvinyltransferase, gene aroA (OE_2762R), UniProt B0R558, EC 2.5.1.19
  3-phosphoshikimate + phosphoenolpyruvate => 5-O-(1-carboxyvinyl)-3-phosphoshikimate + phosphate [RHEA:21256]
  Location: Cytoplasm
  Evidence for the pathway: by sequence model

Sub-pathway: chorismate from D-erythrose 4-phosphate and phosphoenolpyruvate
Step 3 of 7: 3-dehydroquinate dehydratase, gene aroD (OE_1477R), UniProt B0R338, EC 4.2.1.10
  3-dehydroquinate = 3-dehydroshikimate + H2O [RHEA:21096]
  Function: Involved in the third step of the chorismate pathway, which leads to the biosynthesis of aromatic amino acids. Catalyzes the cis-dehydration of 3-dehydroquinate (DHQ) and introduces the first double bond of the aromatic ring to yield 3-dehydroshikimate.
  Evidence for the pathway: by sequence model
Step 4 of 7: Shikimate dehydrogenase (NADP(+)), gene aroE (OE_1565F), UniProt B0R386, EC 1.1.1.25
  shikimate + NADP(+) = 3-dehydroshikimate + NADPH + H(+) [RHEA:17737]
  Evidence for the pathway: by sequence model
Step 5 of 7: Shikimate kinase, gene aroK (OE_2785R), UniProt B0R569, EC 2.7.1.71
  shikimate + ATP = 3-phosphoshikimate + ADP + H(+) [RHEA:13121]
  Location: Cytoplasm
  Evidence for the pathway: by sequence model
